Keratin-80- Keratin-82 dimer complex
Organism: Mus musculus
Complex Portal accession: CPX-5866
Also called: K80/K82 complex
Assembly: Heterodimer

Part of the intermediate filaments of the cytoskeleton. Mostly found in hair.

Properties: Acidic (type I) and basic (type II) keratin proteins bind each other to form acidic-basic heterodimers that have a tri-domain structure: a head, a central rod, and a tail domain. Heterodimers associate to make keratin filaments (heteropolymers).

Gene Ontology: keratin filament (GO:0045095)

Components:
- Krt80 (Keratin, type II cytoskeletal 80, UniProt Q0VBK2), 1 copy
- Krt82 (Keratin, type II cuticular Hb2, UniProt Q99M74), 1 copy

Evidence: biological system reconstruction evidence based on inference from background scientific knowledge used in manual assertion (ECO:0005547)
References: PMID 26181054